A compound

## Properties
Formula: C15H22N6O5S
Exact mass: 398.1372
Mol weight: 398.4374

## Reactions
this compound + H2O <=> Adenosine + L-Methionine (R12098, EC 3.13.2.3)

This compound is (R)-S-Adenosyl-L-methionine.
KEGG compound C22529
